N-acetylneuraminate degradation in Shigella boydii serotype 4 (strain Sb227)

Class: Amino-sugar metabolism

Sub-pathway: D-fructose 6-phosphate from N-acetylneuraminate
Step 1 of 5: N-acetylneuraminate lyase, gene nanA (SBO_3164), UniProt Q31W94, EC 4.1.3.3
  aceneuramate = aldehydo-N-acetyl-D-mannosamine + pyruvate [RHEA:23296]
  Location: Cytoplasm
  Evidence for the pathway: by sequence model
Step 3 of 5: N-acetylmannosamine-6-phosphate 2-epimerase, gene nanE (SBO_3166), UniProt Q31W92, EC 5.1.3.9
  an N-acyl-D-mannosamine 6-phosphate => an N-acyl-D-glucosamine 6-phosphate [RHEA:23932]
  aldehydo-N-acetyl-D-mannosamine 6-phosphate => N-acetyl-D-glucosamine 6-phosphate [RHEA:25257]
  Function: Epimerase involved in the degradation of sialic acid. Converts N-acetylmannosamine-6-phosphate (ManNAc-6-P) to N-acetylglucosamine-6-phosphate (GlcNAc-6-P).
  Evidence for the pathway: by sequence model
Step 5 of 5: Glucosamine-6-phosphate deaminase, gene nagB (SBO_0540), UniProt Q324M6, EC 3.5.99.6
  alpha-D-glucosamine 6-phosphate + H2O = beta-D-fructose 6-phosphate + NH4(+) [RHEA:12172]
  Regulation: Allosterically activated by N-acetylglucosamine 6-phosphate (GlcNAc6P).
  Evidence for the pathway: by sequence model
